MNXR122658: reaction in the MetaNetX namespace

Reaction: trichloroethene (MNXM1198) + 2 H(+) (MNXM1) + O2 (MNXM735438) + 2 NADPH (MNXM738702) = 2,2,2-trichloroethanol (MNXM3152) + 2 NADP(+) (MNXM5) + H2O (WATER)
Mass and charge balanced.
Compounds:
- trichloroethene (MNXM1198; chebi:16602), C2HCl3, charge 0, SMILES ClC=C(Cl)Cl
- H(+) (MNXM1; mnx:PROTON), H, charge 1, SMILES [H+]
- O2 (MNXM735438; chebi:15379), O2, charge 0, SMILES O=O
- NADPH (MNXM738702; chebi:57783), C21H26N7O17P3, charge -4, SMILES NC(=O)C1=CN([C@@H]2O[C@H](COP(=O)([O-])OP(=O)([O-])OC[C@H]3O[C@@H](N4C=NC5=C4N=CN=C5N)[C@H](OP(=O)([O-])[O-])[C@@H]3O)[C@@H](O)[C@H]2O)C=CC1
- 2,2,2-trichloroethanol (MNXM3152; chebi:28094), C2H3Cl3O, charge 0, SMILES OCC(Cl)(Cl)Cl
- NADP(+) (MNXM5; chebi:58349), C21H25N7O17P3, charge -3, SMILES NC(=O)C1=CC=C[N+]([C@@H]2O[C@H](COP(=O)([O-])OP(=O)([O-])OC[C@H]3O[C@@H](N4C=NC5=C4N=CN=C5N)[C@H](OP(=O)([O-])[O-])[C@@H]3O)[C@@H](O)[C@H]2O)=C1
- H2O (WATER; mnx:WATER), H2O, charge 0, SMILES [H]O[H]

The same reaction in each source database:
- MetaCyc RXN-9153: trichloroethene + dioxygen + 2 NADPH + 2 H+ => trichloroethanol + H2O + 2 NADP+
- ModelSEED rxn43153: 2 NADPH + O2 + 2 H+ + TCE = H2O + 2 NADP + Trichloroethanol
